Enzyme: MAPK11 (mitogen-activated protein kinase 11)
Species: Homo sapiens
Database: iPTMnet

Substrates (phosphorylation sites) (25):
- PIAS2 (protein inhibitor of activated STAT 2): S113 (neXtProt); S116 (neXtProt); S113 (SIGNOR); S116 (SIGNOR); PMID 16713578
- MAPK11 (mitogen-activated protein kinase 11): S261 (RLIMS-P); T180 (RLIMS-P); T241 (RLIMS-P); PMID 26976637
- ZNHIT1 (zinc finger HIT-type containing 1): T103 (UniProt); PMID 17380123
- GYS1 (glycogen synthase 1): S645 (neXtProt); S653 (neXtProt); S727 (neXtProt); T721 (neXtProt); PMID 14680475
- RPS6KA5 (ribosomal protein S6 kinase A5): S360 (SIGNOR); T581 (SIGNOR); T700 (SIGNOR); PMID 9687510
- EWSR1 (EWS RNA binding protein 1): T79 (neXtProt); T79 (SIGNOR); PMID 19076070
- TCF3 (transcription factor 3): S139 (SIGNOR); PMID 15719023
- PRKCE (protein kinase C epsilon): S350 (neXtProt); PMID 18604201
- E2F1 (E2F transcription factor 1): S403 (neXtProt); T433 (neXtProt); PMID 18794805
- ATF7 (activating transcription factor 7): T51 (UniProt); PMID 18950637
- EEF2K (eukaryotic elongation factor 2 kinase): S396 (HPRD); S396 (neXtProt); PMID 12171600
- TWIST1 (twist family bHLH transcription factor 1): S68 (SIGNOR); PMID 21502402
- STAT1 (signal transducer and activator of transcription 1): S727 (neXtProt); PMID 14963018
- KRT8 (keratin 8): S74 (SIGNOR); PMID 11788583
- NLRP1 (NLR family pyrin domain containing 1): S101 (UniProt); S168 (UniProt); S170 (UniProt); S173 (UniProt); S179 (UniProt); S93 (UniProt); S99 (UniProt); T112 (UniProt); T178 (UniProt); T180 (UniProt); PMID 35857590
- ATF2 (activating transcription factor 2): T69 (UniProt); T71 (UniProt); PMID 12110590
- CDC25B (cell division cycle 25B): S249 (neXtProt); PMID 16861915
- RPTOR (regulatory associated protein of MTOR complex 1): S771 (neXtProt); S863 (neXtProt); S771 (SIGNOR); S863 (SIGNOR); PMID 21757713
- NFATC4 (nuclear factor of activated T cells 4): S168 (neXtProt); S170 (neXtProt); PMID 11997522
- KHSRP (KH-type splicing regulatory protein): T692 (neXtProt); PMID 16364914
- MAPT (microtubule associated protein tau): S202 (neXtProt); S235 (neXtProt); S404 (neXtProt); S422 (neXtProt); T153 (neXtProt); T205 (neXtProt); T50 (neXtProt); T69 (neXtProt); PMID 15632108
- HBP1 (HMG-box transcription factor 1): S402 (SIGNOR); PMID 14612426
- MAPKAPK5 (MAPK activated protein kinase 5): T182 (HPRD); T182 (neXtProt); T182 (SIGNOR); T182 (UniProt); PMID 18669648, 9628874, 19690332
- CCND3 (cyclin D3): T283 (neXtProt); PMID 15326477
- STMN1 (stathmin 1): S25 (neXtProt); PMID 16110469
